Swainston2016 - Reconstruction of human metabolic network (Recon 2.2) (BioModels MODEL1603150001): Transport, mitochondrial (part 1 of 2)
Organism: Homo sapiens
288 reactions and 32 genes.

- 4alpha-methylzymosterol + S-adenosyl-L-homocysteine + H+ ⇌ zymosterol + S-adenosyl-L-methionine in the endoplasmic reticulum. Biosynthesis of steroids Enzyme catalyzed, no gene assigned. PMID 11108725.
- 10-formyltetrahydrofolate-[Glu](5) [mitochondrion] → 10-formyltetrahydrofolate-[Glu](5) [cytoplasm]. 5-glutamyl-10FTHF transport, mitochondrial, no gene assigned. PMID 11375437. mechanism is unknown IT
- 10-formyltetrahydrofolate-[Glu](6) [mitochondrion] → 10-formyltetrahydrofolate-[Glu](6) [cytoplasm]. 6-glutamyl-10FTHF transport, mitochondrial, no gene assigned. PMID 11375437. mechanism is unknown IT
- 10-formyltetrahydrofolate-[Glu](7) [mitochondrion] → 10-formyltetrahydrofolate-[Glu](7) [cytoplasm]. 7-glutamyl-10FTHF transport, mitochondrial, no gene assigned. PMID 11375437. mechanism is unknown IT
- 10-formyltetrahydrofolate(2-) [cytoplasm] ⇌ 10-formyltetrahydrofolate(2-) [mitochondrion]. 10-Formyltetrahydrofolate mitochondrial transport via diffusion, no gene assigned. PMID 11375437.
- 11-deoxycortisol [cytoplasm] ⇌ 11-deoxycortisol [mitochondrion]. 11-deoxycortisol intracellular transport, no gene assigned. unknown mechanism NJ
- 11-deoxycorticosterone [cytoplasm] ⇌ 11-deoxycorticosterone [mitochondrion]. 11-deoxycorticosterone intracellular transport, no gene assigned. unknown mechanism NJ
- 24R,25-Dihyoxyvitamin D2 [mitochondrion] → 24R,25-Dihyoxyvitamin D2 [cytoplasm]. 24,25-Dihydroxyvitamin D2 transport from mitochondria, no gene assigned.
- (24R)-24,25-dihydroxycalciol [mitochondrion] → (24R)-24,25-dihydroxycalciol [cytoplasm]. 24,25-Dihydroxyvitamin D3 transport from mitochondria, no gene assigned.
- 25-Hydroxyvitamin D2 [mitochondrion] → 25-Hydroxyvitamin D2 [cytoplasm]. 25-hydroxyvitamin D2 transport from mitochondria, no gene assigned. is found in blood --> subsequently has to be transported but how? based on Vitamins, G.F.M. Ball,2004, Blackwell publishing, 1st ed (book) pg.193 IT
- calcidiol [mitochondrion] → calcidiol [cytoplasm]. 25-hydroxyvitamin D3 transport from mitochondria, no gene assigned. is found in blood --> subsequently has to be transported but how? based on Vitamins, G.F.M. Ball,2004, Blackwell publishing, 1st ed (book) pg.193 IT
- (S)-3-aminoisobutyric acid [mitochondrion] → (S)-3-aminoisobutyric acid [cytoplasm]. 3-amino-isobutyrate transport, mitochondrial, no gene assigned.
- H+ [cytoplasm] + 3-methyl-2-oxobutanoate [cytoplasm] → H+ [mitochondrion] + 3-methyl-2-oxobutanoate [mitochondrion]. 3-methyl-2-oxobutanoate mitochondrial transport via proton symport, no gene assigned. PMID 8428987.
- H+ [cytoplasm] + 3-methyl-2-oxovalerate [cytoplasm] → H+ [mitochondrion] + 3-methyl-2-oxovalerate [mitochondrion]. 3-Methyl-2-oxopentanoate mitochondrial transport via proton symport, no gene assigned. PMID 8428987.
- gamma-aminobutyric acid [cytoplasm] ⇌ gamma-aminobutyric acid [mitochondrion]. 4-aminobutanoate mitochondrial transport via diffusion, no gene assigned. PMID 10407778.
- H+ [cytoplasm] + 4-methyl-2-oxopentanoate [cytoplasm] → H+ [mitochondrion] + 4-methyl-2-oxopentanoate [mitochondrion]. 4-methyl-2-oxopentanoate mitochondrial transport  via proton symport, no gene assigned. PMID 8428987.
- 4-methylpentanal [cytoplasm] ⇌ 4-methylpentanal [mitochondrion]. 4-methylpentanal transport (mitochondria), no gene assigned. PMID 8428987.
- pentaglutamyl folate (THF) [mitochondrion] → pentaglutamyl folate (THF) [cytoplasm]. 5-glutamyl-THF transport,m mitochondrial, no gene assigned. PMID 11375437. unknown mechanism. IT
- hexaglutamyl folate (DHF) [mitochondrion] → hexaglutamyl folate (DHF) [cytoplasm]. 6-glutamyl-DHF transport,m mitochondrial, no gene assigned. PMID 11375437. unknown mechanism. IT
- hexaglutamyl folate (THF) [mitochondrion] → hexaglutamyl folate (THF) [cytoplasm]. 6-glutamyl-THF transport,m mitochondrial, no gene assigned. PMID 11375437. unknown mechanism. IT
- heptaglutamyl folate (DHF) [mitochondrion] → heptaglutamyl folate (DHF) [cytoplasm]. 7-glutamyl-DHF transport,m mitochondrial, no gene assigned. PMID 11375437. unknown mechanism. IT
- heptaglutamyl folate (THF) [mitochondrion] → heptaglutamyl folate (THF) [cytoplasm]. 7-glutamyl-THF transport,m mitochondrial, no gene assigned. PMID 11375437. unknown mechanism. IT
- ammonioacetone [mitochondrion] → ammonioacetone [cytoplasm]. Aminoacetone transport (mitochondrial), no gene assigned.
- H+ [cytoplasm] + acetoacetate [cytoplasm] → H+ [mitochondrion] + acetoacetate [mitochondrion]. Acetoacetate mitochondrial transport via H+ symport, encoded by SLC16A1. PMID 28726, 627555. IT, TDV changed name from "tm2" to "t2m" - NCD
- pyruvate [mitochondrion] + acetoacetate [cytoplasm] ⇌ pyruvate [cytoplasm] + acetoacetate [mitochondrion]. Active transport (EC 1.3.1.27), no gene assigned.
- H+ [cytoplasm] + pyruvate [cytoplasm] → H+ [mitochondrion] + pyruvate [mitochondrion]. pyruvate mitochondrial transport via proton symport, encoded by SLC16A1. PMID 14598172, 6987111. IF changed name from "tm" to "t2m" - NCD
- acetaldehyde [mitochondrion] ⇌ acetaldehyde [cytoplasm]. acetaldehyde mitochondrial diffusion, no gene assigned. PMID 9028626.
- H+ [cytoplasm] + Acetone [cytoplasm] → H+ [mitochondrion] + Acetone [mitochondrion]. acetone mitochondrial transport via proton symport, encoded by SLC16A1.
- Acetone [mitochondrion] ⇌ Acetone [extracellular space]. Free diffusion, no gene assigned. PMID 4358819.
- O-acetyl-L-carnitine [cytoplasm] → O-acetyl-L-carnitine [mitochondrion]. O-acetylcarnintine transport into mitochondria via diffusion, encoded by SLC25A20. PMID 14598172, 977593.
- H+ [cytoplasm] + acetate [cytoplasm] ⇌ H+ [mitochondrion] + acetate [mitochondrion]. acetate mitochondrial transport via proton symport, no gene assigned. PMID 10198029, 15755952.
- adenosine [cytoplasm] ⇌ adenosine [mitochondrion]. adenosine facilated transport in mitochondria, encoded by SLC29A1. PMID 10722669, 12838422, 14607828.
- aldosterone [cytoplasm] ⇌ aldosterone [mitochondrion]. aldosterone intracellular transport, no gene assigned. specific mechanism not known NJ
- S-adenosyl-L-methionine [cytoplasm] + S-adenosyl-L-homocysteine [mitochondrion] ⇌ S-adenosyl-L-homocysteine [cytoplasm] + S-adenosyl-L-methionine [mitochondrion]. S-Adenosyl-L-methionine reversible transport, mitochondrial, encoded by SLC25A26. PMID 14674884. Added by RS/TV (6/17/05)
- S-adenosyl-L-homocysteine [mitochondrion] ⇌ S-adenosyl-L-homocysteine [cytoplasm]. diffusion of S-Adenosyl-L-homocysteine, no gene assigned.
- S-adenosyl-L-methionine [cytoplasm] ⇌ S-adenosyl-L-methionine [mitochondrion]. diffusion of S-Adenosyl-L-methionine, no gene assigned.
- L-asparagine [cytoplasm] → L-asparagine [mitochondrion]. L-asparagine transport, mitochondrial, no gene assigned.
- beta-alanine [cytoplasm] ⇌ beta-alanine [mitochondrion]. Beta-alanine reversible mitochondrial transport (diffusion), no gene assigned. PMID 15304357.
- H+ [cytoplasm] + (R)-3-hydroxybutyrate [cytoplasm] ⇌ H+ [mitochondrion] + (R)-3-hydroxybutyrate [mitochondrion]. (R)-3-Hydroxybutanoate mitochondrial transport via H+ symport, no gene assigned. PMID 3427918.
- H+ [cytoplasm] + biotinate [cytoplasm] ⇌ H+ [mitochondrion] + biotinate [mitochondrion]. Biotin reversible transport via proton symport, mitochondria, encoded by SLC16A1. PMID 12949353, 15121743, 16011464.
- H+ [cytoplasm] + butyrate [cytoplasm] ⇌ H+ [mitochondrion] + butyrate [mitochondrion]. Butyrate mitochondrial transport via proton symport, reversible, encoded by SLC16A1.
- cob(II)alamin [cytoplasm] → cob(II)alamin [mitochondrion]. Cob(II)alamine transport, mitochondrial, encoded by MMAA. PMID 12438653, 14633777, 6313022.
- CDP-diacylglycerol(2-) [cytoplasm] ⇌ CDP-diacylglycerol(2-) [mitochondrion]. intracellular transport, no gene assigned. unknown mechanism, presumed diffusion NJ
- choline [cytoplasm] ⇌ choline [mitochondrion]. choline transport via diffusion (cytosol to mitochondria), no gene assigned. PMID 10984.
- cholesterol [lysosome] ⇌ cholesterol [mitochondrion]. cholesterol intracellular transport, encoded by STARD3. PMID 12770731, 12070139, 12370263. specific mechanism not known, proton dependence for trans-mit transport has been suggested, however directionality and stoichiometry has not yet been elucidated. see PMID: 12770731 and others NJ. NS: transport from lysozyme to mitochondria?
- cholesterol [endoplasmic reticulum] ⇌ cholesterol [mitochondrion]. cholesterol intracellular transport, no gene assigned. PMID 12770731, 12370263. specific mechanism not known, proton dependence for trans-mit transport has been suggested, however directionality and stoichiometry has not yet been elucidated. see PMID: 12770731 and others NJ
- cholesterol [cytoplasm] ⇌ cholesterol [mitochondrion]. cholesterol intracellular transport, no gene assigned. PMID 12770731, 12370263. specific mechanism not known, proton dependence for trans-mit transport has been suggested, however directionality and stoichiometry has not yet been elucidated. see PMID: 12770731 and others NJ
- CO2 [cytoplasm] ⇌ CO2 [mitochondrion]. CO2 transport (diffusion), mitochondrial, no gene assigned. PMID 3081508.
- coenzyme A(4-) [cytoplasm] ⇌ coenzyme A(4-) [mitochondrion]. CoA transporter, encoded by SLC25A16. PMID 14598172. TV May not a "real" transporter, use in heart mitochondria model only
- cortisol [cytoplasm] ⇌ cortisol [mitochondrion]. cortisol intracellular transport, no gene assigned. unknown mechanism NJ
- corticosterone [cytoplasm] ⇌ corticosterone [mitochondrion]. corticosterone intracellular transport, no gene assigned. unknown mechanism NJ
- hydrogen cyanide [cytoplasm] ⇌ hydrogen cyanide [mitochondrion]. Cyanide transport via diffusion (mitochondrial), no gene assigned. assumed to be readily diffusible MM
- cytidine [cytoplasm] ⇌ cytidine [mitochondrion]. cytidine facilated transport in mitochondria, encoded by SLC29A1. PMID 10722669, 12838422, 14607828.
- all trans Decaprenyl diphosphate [cytoplasm] ⇌ all trans Decaprenyl diphosphate [mitochondrion]. lipid, flip-flop intracellular transport, no gene assigned. PMID 12840657. ubiquinone precursor, transport by "diffusion" -> actually beleived to be flip-flop mechanism (PMID: 12840657). NJ
- 2'-deoxyguanosine [cytoplasm] ⇌ 2'-deoxyguanosine [mitochondrion]. deoyguanosine transport in mitochondria, no gene assigned. PMID 3696164.
- dihydrofolate(2-) [cytoplasm] ⇌ dihydrofolate(2-) [mitochondrion]. dihydrofolate reversible mitochondrial transport, no gene assigned. PMID 11375437.
- H+ [cytoplasm] + (R)-lactate [cytoplasm] ⇌ H+ [mitochondrion] + (R)-lactate [mitochondrion]. D-lactate transport, mitochondrial, encoded by SLC16A1.
- N,N-dimethylglycine [cytoplasm] ⇌ N,N-dimethylglycine [mitochondrion]. dimethylglycine transport via diffusion (cytosol to mitochondria), no gene assigned.
- ATP(4-) [mitochondrion] + dATP(4-) [cytoplasm] → ATP(4-) [cytoplasm] + dATP(4-) [mitochondrion]. dATP transport via ATP antiport, encoded by SLC25A19. PMID 11226231.
- H2O [cytoplasm] + ATP(4-) [cytoplasm] + phosphatidylcholine [mitochondrion] → ADP(3-) [cytoplasm] + H+ [cytoplasm] + phosphate [cytoplasm] + phosphatidylcholine [cytoplasm]. phosphatidylcholine flippase (EC 3.6.3.1), encoded by ATP10A. PMID 10856717, 11353404. See PMID: 10856717 - FLOPPASE activity no detailed data on which compartment ATP hydrolysis occurs, so for the time being assumed to be cytosolic NJ
- ADP(3-) [cytoplasm] + ATP(4-) [mitochondrion] → ATP(4-) [cytoplasm] + ADP(3-) [mitochondrion]. ADP/ATP transporter, mitochondrial (EC 2.7.4.6), encoded by SLC25A4 or SLC25A5 or SLC25A6. PMID 14598172.
- ADP(3-) [mitochondrion] + dADP(3-) [cytoplasm] → ADP(3-) [cytoplasm] + dADP(3-) [mitochondrion]. dADP transport via ADP antiport, encoded by SLC25A19. PMID 11226231.
- dCDP(3-) [cytoplasm] + dADP(3-) [mitochondrion] → dADP(3-) [cytoplasm] + dCDP(3-) [mitochondrion]. dCDP transport via dADP antiport, no gene assigned. PMID 11226231.
- ATP(4-) [mitochondrion] + dADP(3-) [cytoplasm] → ATP(4-) [cytoplasm] + dADP(3-) [mitochondrion]. dADP transport via ATP antiport, encoded by SLC25A19. PMID 11226231.
- H2O [cytoplasm] + ATP(4-) [cytoplasm] + phosphatidylethanolamine [cytoplasm] → ADP(3-) [cytoplasm] + H+ [cytoplasm] + phosphate [cytoplasm] + phosphatidylethanolamine [mitochondrion]. phosphatidylethanolamine flippase (EC 3.6.3.1), encoded by ATP8A1 or ATP10A. PMID 10856717, 10198212, 11353404. See PMID: 10856717 - flippase activity no detailed data on which compartment ATP hydrolysis occurs, so for the time being assumed to be cytosolic NJ
- phosphatidylethanolamine [cytoplasm] ⇌ phosphatidylethanolamine [mitochondrion]. phosphatidylethanolamine scramblase, no gene assigned.
- H2O [cytoplasm] + ATP(4-) [cytoplasm] + phosphatidyl-L-serine(1-) [cytoplasm] → ADP(3-) [cytoplasm] + H+ [cytoplasm] + phosphate [cytoplasm] + phosphatidyl-L-serine(1-) [mitochondrion]. phosphatidylserine flippase, encoded by ATP8A1 or ATP10A. PMID 10856717, 10198212, 11353404. See PMID: 10856717 - flippase activity no detailed data on which compartment ATP hydrolysis occurs, so for the time being assumed to be cytosolic NJ
- dGDP(2-) [cytoplasm] + dADP(3-) [mitochondrion] → dADP(3-) [cytoplasm] + dGDP(2-) [mitochondrion]. dGDP transport via dADP antiport, no gene assigned. PMID 11226231.
- dADP(3-) [cytoplasm] + dUDP(3-) [mitochondrion] → dADP(3-) [mitochondrion] + dUDP(3-) [cytoplasm]. dADP transport via dUDP antiport, encoded by SLC25A19. PMID 11226231.
- dADP(3-) [mitochondrion] + dUTP [cytoplasm] → dADP(3-) [cytoplasm] + dUTP [mitochondrion]. dUTP transport via dADP antiport, encoded by SLC25A19. PMID 11226231.
- dADP(3-) [cytoplasm] + dTDP(3-) [mitochondrion] → dADP(3-) [mitochondrion] + dTDP(3-) [cytoplasm]. dADP transport via dTDP antiport, encoded by SLC25A19. PMID 11226231.
- dADP(3-) [mitochondrion] + dTTP(4-) [cytoplasm] → dADP(3-) [cytoplasm] + dTTP(4-) [mitochondrion]. dTTP transport via dADP antiport, encoded by SLC25A19. PMID 11226231.
- dCTP [cytoplasm] + dADP(3-) [mitochondrion] → dADP(3-) [cytoplasm] + dCTP [mitochondrion]. dCTP transport via dADP antiport, encoded by SLC25A19. PMID 11226231.
- dGTP [cytoplasm] + dADP(3-) [mitochondrion] → dADP(3-) [cytoplasm] + dGTP [mitochondrion]. dGTP transport via dADP antiport, encoded by SLC25A19. PMID 11226231.
- dATP(4-) [cytoplasm] + dADP(3-) [mitochondrion] → dADP(3-) [cytoplasm] + dATP(4-) [mitochondrion]. dATP transport via dADP antiport, encoded by SLC25A19. PMID 11226231.
- ATP(4-) [mitochondrion] + dTDP(3-) [cytoplasm] → ATP(4-) [cytoplasm] + dTDP(3-) [mitochondrion]. dTDP transport via ATP antiport, encoded by SLC25A19. PMID 11226231.
- dCDP(3-) [cytoplasm] + dTDP(3-) [mitochondrion] → dCDP(3-) [mitochondrion] + dTDP(3-) [cytoplasm]. dCDP transport via dTDP antiport, no gene assigned. PMID 11226231.
- dGDP(2-) [cytoplasm] + dCDP(3-) [mitochondrion] → dCDP(3-) [cytoplasm] + dGDP(2-) [mitochondrion]. dGDP transport via dCDP antiport, no gene assigned. PMID 11226231.
- dCDP(3-) [cytoplasm] + dUDP(3-) [mitochondrion] → dCDP(3-) [mitochondrion] + dUDP(3-) [cytoplasm]. dCDP transport via dUDP antiport, no gene assigned. PMID 11226231.
- dATP(4-) [cytoplasm] + dCDP(3-) [mitochondrion] → dCDP(3-) [cytoplasm] + dATP(4-) [mitochondrion]. dATP transport via dCDP antiport, encoded by SLC25A19. PMID 11226231.
- ADP(3-) [mitochondrion] + dCDP(3-) [cytoplasm] → ADP(3-) [cytoplasm] + dCDP(3-) [mitochondrion]. dCDP transport via ADP antiport, encoded by SLC25A19. PMID 11226231.
- dCDP(3-) [mitochondrion] + dUTP [cytoplasm] → dCDP(3-) [cytoplasm] + dUTP [mitochondrion]. dUTP transport via dCDP antiport, encoded by SLC25A19. PMID 11226231.
- ATP(4-) [mitochondrion] + dCDP(3-) [cytoplasm] → ATP(4-) [cytoplasm] + dCDP(3-) [mitochondrion]. dCDP transport via ATP antiport, encoded by SLC25A19. PMID 11226231.
- dCDP(3-) [mitochondrion] + dTTP(4-) [cytoplasm] → dCDP(3-) [cytoplasm] + dTTP(4-) [mitochondrion]. dTTP transport via dCDP antiport, encoded by SLC25A19. PMID 11226231.
- dCTP [cytoplasm] + dCDP(3-) [mitochondrion] → dCDP(3-) [cytoplasm] + dCTP [mitochondrion]. dCTP transport via dCDP antiport, encoded by SLC25A19. PMID 11226231.
- dGTP [cytoplasm] + dCDP(3-) [mitochondrion] → dCDP(3-) [cytoplasm] + dGTP [mitochondrion]. dGTP transport via dCDP antiport, encoded by SLC25A19. PMID 11226231.
- ADP(3-) [mitochondrion] + dUDP(3-) [cytoplasm] → ADP(3-) [cytoplasm] + dUDP(3-) [mitochondrion]. dUDP transport via ADP antiport, encoded by SLC25A19. PMID 11226231.
- dTDP(3-) [cytoplasm] + dUDP(3-) [mitochondrion] → dTDP(3-) [mitochondrion] + dUDP(3-) [cytoplasm]. dTDP transport via dUDP antiport, no gene assigned. PMID 11226231.
- dGDP(2-) [cytoplasm] + dTDP(3-) [mitochondrion] → dGDP(2-) [mitochondrion] + dTDP(3-) [cytoplasm]. dGDP transport via dTDP antiport, no gene assigned. PMID 11226231.
- dGDP(2-) [mitochondrion] + dUTP [cytoplasm] → dGDP(2-) [cytoplasm] + dUTP [mitochondrion]. dUTP transport via dGDP antiport, encoded by SLC25A19. PMID 11226231.
- ATP(4-) [mitochondrion] + dGDP(2-) [cytoplasm] → ATP(4-) [cytoplasm] + dGDP(2-) [mitochondrion]. dGDP transport via ATP antiport, encoded by SLC25A19. PMID 11226231.
- dGDP(2-) [mitochondrion] + dTTP(4-) [cytoplasm] → dGDP(2-) [cytoplasm] + dTTP(4-) [mitochondrion]. dTTP transport via dGDP antiport, encoded by SLC25A19. PMID 11226231.
- dGDP(2-) [cytoplasm] + dUDP(3-) [mitochondrion] → dGDP(2-) [mitochondrion] + dUDP(3-) [cytoplasm]. dGDP transport via dUDP antiport, no gene assigned. PMID 11226231.
- dCTP [cytoplasm] + dGDP(2-) [mitochondrion] → dGDP(2-) [cytoplasm] + dCTP [mitochondrion]. dCTP transport via dGDP antiport, encoded by SLC25A19. PMID 11226231.
- ADP(3-) [mitochondrion] + dGDP(2-) [cytoplasm] → ADP(3-) [cytoplasm] + dGDP(2-) [mitochondrion]. Mitochondrial Carrier (MC) TCDB:2.A.29.16.1, encoded by SLC25A19. PMID 14598172.
- dGTP [cytoplasm] + dGDP(2-) [mitochondrion] → dGDP(2-) [cytoplasm] + dGTP [mitochondrion]. dGTP transport via dGDP antiport, encoded by SLC25A19. PMID 11226231.
- dATP(4-) [cytoplasm] + dGDP(2-) [mitochondrion] → dGDP(2-) [cytoplasm] + dATP(4-) [mitochondrion]. dATP transport via dGDP antiport, encoded by SLC25A19. PMID 11226231.
- ATP(4-) [mitochondrion] + dUDP(3-) [cytoplasm] → ATP(4-) [cytoplasm] + dUDP(3-) [mitochondrion]. dUDP transport via ATP antiport, encoded by SLC25A19. PMID 11226231.
- dUDP(3-) [mitochondrion] + dUTP [cytoplasm] → dUDP(3-) [cytoplasm] + dUTP [mitochondrion]. dUTP transport via dUDP antiport, encoded by SLC25A19. PMID 11226231.
- dUDP(3-) [mitochondrion] + dTTP(4-) [cytoplasm] → dTTP(4-) [mitochondrion] + dUDP(3-) [cytoplasm]. dTTP transport via dUDP antiport, encoded by SLC25A19. PMID 11226231.
- dATP(4-) [cytoplasm] + dUDP(3-) [mitochondrion] → dATP(4-) [mitochondrion] + dUDP(3-) [cytoplasm]. dATP transport via dUDP antiport, encoded by SLC25A19. PMID 11226231.
- dCTP [cytoplasm] + dUDP(3-) [mitochondrion] → dCTP [mitochondrion] + dUDP(3-) [cytoplasm]. dCTP transport via dUDP antiport, encoded by SLC25A19. PMID 11226231.
- dGTP [cytoplasm] + dUDP(3-) [mitochondrion] → dGTP [mitochondrion] + dUDP(3-) [cytoplasm]. dGTP transport via dUDP antiport, encoded by SLC25A19. PMID 11226231.
- ADP(3-) [mitochondrion] + dTDP(3-) [cytoplasm] → ADP(3-) [cytoplasm] + dTDP(3-) [mitochondrion]. dTDP transport via ADP antiport, encoded by SLC25A19. PMID 11226231.
- dTDP(3-) [mitochondrion] + dUTP [cytoplasm] → dTDP(3-) [cytoplasm] + dUTP [mitochondrion]. dUTP transport via dTDP antiport, encoded by SLC25A19. PMID 11226231.
- dTDP(3-) [mitochondrion] + dTTP(4-) [cytoplasm] → dTTP(4-) [mitochondrion] + dTDP(3-) [cytoplasm]. dTTP transport via dTDP antiport, encoded by SLC25A19. PMID 11226231.
- dATP(4-) [cytoplasm] + dTDP(3-) [mitochondrion] → dATP(4-) [mitochondrion] + dTDP(3-) [cytoplasm]. dATP transport via dTDP antiport, encoded by SLC25A19. PMID 11226231.
- dGTP [cytoplasm] + dTDP(3-) [mitochondrion] → dGTP [mitochondrion] + dTDP(3-) [cytoplasm]. dGTP transport via dTDP antiport, encoded by SLC25A19. PMID 11226231.
- ADP(3-) [mitochondrion] + dATP(4-) [cytoplasm] → ADP(3-) [cytoplasm] + dATP(4-) [mitochondrion]. dATP transport via ADP antiport, encoded by SLC25A19. PMID 11226231.
- ADP(3-) [mitochondrion] + dUTP [cytoplasm] → ADP(3-) [cytoplasm] + dUTP [mitochondrion]. dUTP transport via ADP antiport, encoded by SLC25A19. PMID 11226231.
- ADP(3-) [mitochondrion] + dTTP(4-) [cytoplasm] → ADP(3-) [cytoplasm] + dTTP(4-) [mitochondrion]. dTTP transport via ADP antiport, encoded by SLC25A19. PMID 11226231.
- ADP(3-) [mitochondrion] + dCTP [cytoplasm] → ADP(3-) [cytoplasm] + dCTP [mitochondrion]. dCTP transport via ADP antiport, encoded by SLC25A19. PMID 11226231.
- ADP(3-) [mitochondrion] + dGTP [cytoplasm] → ADP(3-) [cytoplasm] + dGTP [mitochondrion]. dGTP transport via ADP antiport, encoded by SLC25A19. PMID 11226231.
- ATP(4-) [mitochondrion] + dUTP [cytoplasm] → ATP(4-) [cytoplasm] + dUTP [mitochondrion]. dUTP transport via ATP antiport, encoded by SLC25A19. PMID 11226231.
- ATP(4-) [mitochondrion] + dTTP(4-) [cytoplasm] → ATP(4-) [cytoplasm] + dTTP(4-) [mitochondrion]. dTTP transport via ATP antiport, encoded by SLC25A19. PMID 11226231.
- ATP(4-) [mitochondrion] + dCTP [cytoplasm] → ATP(4-) [cytoplasm] + dCTP [mitochondrion]. dCTP transport via ATP antiport, encoded by SLC25A19. PMID 11226231.
- ATP(4-) [mitochondrion] + dGTP [cytoplasm] → ATP(4-) [cytoplasm] + dGTP [mitochondrion]. dGTP transport via ATP antiport, encoded by SLC25A19. PMID 11226231.
- formaldehyde [mitochondrion] ⇌ formaldehyde [cytoplasm]. formaldehyde transport via diffusion (mitochondrial), no gene assigned.
- H+ [cytoplasm] + iron(2+) [cytoplasm] → H+ [mitochondrion] + iron(2+) [mitochondrion]. iron (II) transport, no gene assigned. PMID 10383398, 12755454. TDV Lange H, 1999.
- formate [mitochondrion] ⇌ formate [cytoplasm]. formate mitochondrial transport, no gene assigned.
- hydrogensulfite [mitochondrion] + fumarate(2-) [cytoplasm] ⇌ hydrogensulfite [cytoplasm] + fumarate(2-) [mitochondrion]. Fumarate:sulfite antiport, mitochondrial, encoded by SLC25A10. PMID 14598172, 4441366.
- fumarate(2-) [cytoplasm] + sulfate [mitochondrion] ⇌ fumarate(2-) [mitochondrion] + sulfate [cytoplasm]. Fumarate:sulfate antiport, mitochondrial, encoded by SLC25A10. PMID 14598172, 4441366.
- phosphate [mitochondrion] + fumarate(2-) [cytoplasm] ⇌ phosphate [cytoplasm] + fumarate(2-) [mitochondrion]. fumarate transport, mitochondrial, encoded by SLC25A10. PMID 14598172, 3587497.
- fumarate(2-) [cytoplasm] + thiosulfate(2-) [mitochondrion] ⇌ fumarate(2-) [mitochondrion] + thiosulfate(2-) [cytoplasm]. Fumarate:thiosulfate antiport, mitochondrial, encoded by SLC25A10. PMID 14598172, 4441366.
- fumarate(2-) [cytoplasm] + succinate(2-) [mitochondrion] ⇌ succinate(2-) [cytoplasm] + fumarate(2-) [mitochondrion]. Mitochondrial Carrier (MC) TCDB:2.A.29.2.2, no gene assigned. PMID 10585886, 14598172, 17173541, 18406340, 4424886, 4441366, 5099217, 8329439.
- fumarate(2-) [cytoplasm] + (S)-malate(2-) [mitochondrion] ⇌ (S)-malate(2-) [cytoplasm] + fumarate(2-) [mitochondrion]. Mitochondrial Carrier (MC) TCDB:2.A.29.2.2, no gene assigned. PMID 10585886, 14598172, 17173541, 18406340, 4424886, 4441366, 5099217, 8329439.
- 2-oxoglutarate(2-) [mitochondrion] + (S)-malate(2-) [cytoplasm] ⇌ 2-oxoglutarate(2-) [cytoplasm] + (S)-malate(2-) [mitochondrion]. alpha-ketoglutarate/malate transporter, encoded by SLC25A10 or SLC25A11. PMID 14598172.
- 2-oxoglutarate(2-) [cytoplasm] + succinate(2-) [mitochondrion] ⇌ 2-oxoglutarate(2-) [mitochondrion] + succinate(2-) [cytoplasm]. Mitochondrial Carrier (MC) TCDB:2.A.29.2.2, no gene assigned. PMID 10585886, 14598172, 17173541, 18406340, 4424886, 4441366, 5099217, 8329439.
- 2-oxoglutarate(2-) [cytoplasm] + citrate(3-) [mitochondrion] ⇌ 2-oxoglutarate(2-) [mitochondrion] + citrate(3-) [cytoplasm]. Mitochondrial Carrier (MC) TCDB:2.A.29.7.2, encoded by SLC25A1. PMID 14598172, 16919238, 17173541, 18406340, 8132483.
- 2-oxoglutarate(2-) [cytoplasm] + cis-aconitate(3-) [mitochondrion] ⇌ 2-oxoglutarate(2-) [mitochondrion] + cis-aconitate(3-) [cytoplasm]. Mitochondrial Carrier (MC) TCDB:2.A.29.7.2, encoded by SLC25A1. PMID 14598172, 16919238, 17173541, 18406340, 8132483.
- citrate(3-) [mitochondrion] + cis-aconitate(3-) [cytoplasm] ⇌ citrate(3-) [cytoplasm] + cis-aconitate(3-) [mitochondrion]. Mitochondrial Carrier (MC) TCDB:2.A.29.7.2, encoded by SLC25A1. PMID 14598172.
- isocitrate(3-) [mitochondrion] + cis-aconitate(3-) [cytoplasm] ⇌ isocitrate(3-) [cytoplasm] + cis-aconitate(3-) [mitochondrion]. Mitochondrial Carrier (MC) TCDB:2.A.29.7.2, encoded by SLC25A1. PMID 14598172.
- succinate(2-) [cytoplasm] + cis-aconitate(3-) [mitochondrion] ⇌ succinate(2-) [mitochondrion] + cis-aconitate(3-) [cytoplasm]. Mitochondrial Carrier (MC) TCDB:2.A.29.7.2, encoded by SLC25A1. PMID 14598172, 16919238, 17173541, 18406340, 8132483.
- (S)-malate(2-) [cytoplasm] + cis-aconitate(3-) [mitochondrion] ⇌ (S)-malate(2-) [mitochondrion] + cis-aconitate(3-) [cytoplasm]. Mitochondrial Carrier (MC) TCDB:2.A.29.7.2, encoded by SLC25A1. PMID 14598172, 16919238, 17173541, 18406340, 8132483.
- oxalate(2-) [cytoplasm] + cis-aconitate(3-) [mitochondrion] ⇌ cis-aconitate(3-) [cytoplasm] + oxalate(2-) [mitochondrion]. Mitochondrial Carrier (MC) TCDB:2.A.29.7.2, encoded by SLC25A1. PMID 14598172, 16919238, 17173541, 18406340, 8132483.
- H+ [cytoplasm] + 2-oxoglutarate(2-) [mitochondrion] + cis-aconitate(3-) [cytoplasm] → H+ [mitochondrion] + 2-oxoglutarate(2-) [cytoplasm] + cis-aconitate(3-) [mitochondrion]. Mitochondrial Carrier (MC) TCDB:2.A.29.7.2, encoded by SLC25A1. PMID 14598172.
- phosphoenolpyruvate [cytoplasm] + cis-aconitate(3-) [mitochondrion] → phosphoenolpyruvate [mitochondrion] + cis-aconitate(3-) [cytoplasm]. Mitochondrial Carrier (MC) TCDB:2.A.29.7.2, encoded by SLC25A1. PMID 14598172.
- H+ [cytoplasm] + succinate(2-) [mitochondrion] + cis-aconitate(3-) [cytoplasm] → H+ [mitochondrion] + succinate(2-) [cytoplasm] + cis-aconitate(3-) [mitochondrion]. Mitochondrial Carrier (MC) TCDB:2.A.29.7.2, encoded by SLC25A1. PMID 14598172.
- phosphate [mitochondrion] + succinate(2-) [cytoplasm] ⇌ phosphate [cytoplasm] + succinate(2-) [mitochondrion]. succinate transport, mitochondrial, encoded by SLC25A10. PMID 14598172.
- succinate(2-) [cytoplasm] + sulfate [mitochondrion] ⇌ sulfate [cytoplasm] + succinate(2-) [mitochondrion]. Mitochondrial Carrier (MC) TCDB:2.A.29.2.2, encoded by SLC25A10. PMID 10585886, 14598172, 4424886, 4441366, 5099217, 8329439.
- (S)-malate(2-) [cytoplasm] + sulfate [mitochondrion] ⇌ (S)-malate(2-) [mitochondrion] + sulfate [cytoplasm]. Malate:sulfate antiport, mitochondrial, encoded by SLC25A10. PMID 14598172, 4441366.
- citrate(3-) [cytoplasm] + (S)-malate(2-) [mitochondrion] ⇌ citrate(3-) [mitochondrion] + (S)-malate(2-) [cytoplasm]. citrate transport, mitochondrial, encoded by SLC25A1. PMID 14598172. antiport with malate IF
- citrate(3-) [cytoplasm] + phosphoenolpyruvate [mitochondrion] ⇌ phosphoenolpyruvate [cytoplasm] + citrate(3-) [mitochondrion]. citrate transport, mitochondrial, encoded by SLC25A1. PMID 14598172. antiport with PEP IF
- citrate(3-) [cytoplasm] + succinate(2-) [mitochondrion] ⇌ citrate(3-) [mitochondrion] + succinate(2-) [cytoplasm]. Mitochondrial Carrier (MC) TCDB:2.A.29.7.2, encoded by SLC25A1. PMID 14598172, 16919238, 17173541, 18406340, 8132483.
- citrate(3-) [cytoplasm] + isocitrate(3-) [mitochondrion] ⇌ isocitrate(3-) [cytoplasm] + citrate(3-) [mitochondrion]. Mitochondrial Carrier (MC) TCDB:2.A.29.7.2, encoded by SLC25A1. PMID 14598172.
- citrate(3-) [mitochondrion] + oxalate(2-) [cytoplasm] ⇌ citrate(3-) [cytoplasm] + oxalate(2-) [mitochondrion]. Mitochondrial Carrier (MC) TCDB:2.A.29.7.2, encoded by SLC25A1. PMID 14598172, 16919238, 17173541, 18406340, 8132483.